MNXR184746: 3-hydroxyacyl-CoA dehydrogenase

Reaction: NADH + H(+) + 7-carboxy-4-methyl-3,5-dioxoheptanoyl-CoA = (3R)-7-carboxy-3-hydroxy-4-methyl-5-oxoheptanoyl-CoA + NAD(+)
Mass and charge balanced.
EC numbers: 1.1.1.35 (3-hydroxyacyl-CoA dehydrogenase)

The same reaction in each source database:
- MetaCyc RXN-19803: (3R)-7-carboxy-3-hydroxy-4-methyl-5-oxoheptanoyl-CoA + NAD+ => 7-carboxy-4-methyl-3,5-dioxoheptanoyl-CoA + NADH + H+
- ModelSEED rxn42676: NAD + (3R)-7-carboxy-3-hydroxy-4-methyl-5-oxoheptanoyl-CoA = NADH + H+ + 7-carboxy-4-methyl-3,5-dioxoheptanoyl-CoA
